Relations of Homo sapiens PTDSS2 in Comparative Toxicogenomics Database, through Pathway Commons

PTDSS2 is affected by Aflatoxin B2 alpha [PMID 30157460]; FR900359 [PMID 37730182]; acrylamide [PMID 32763439]; aflatoxin B1 [PMID 30157460]; all-trans-retinoic acid [PMID 33167477]; aristolochic acid A [PMID 33212167]; benzo[a]pyrene [PMID 27901495]; benzo[e]pyrene [PMID 30157460]; bisphenol A [PMID 31601247]; caffeine [PMID 35688186]; methapyrilene [PMID 30157460]; pesticide [PMID 28396702].